EC 4.2.1.33: 3-isopropylmalate dehydratase (BRENDA) (part 1 of 2)
Reaction: (2R,3S)-3-isopropylmalate = (2S)-2-isopropylmalate
Class: Lyases > Carbon-oxygen lyases > Hydro-lyases
Synonyms: 3-isopropylmalate dehydratase, 3-isopropylmalate isomerase, Alpha-IPM isomerase, alpha-isopropylmalate isomerase, beta-Isopropylmalate dehydratase, dehydratase,beta-isopropylmalate, IPM dehydratase, IPM isomerase, IPMI, IPMI SSU1, isopropylmalate dehydratase, isopropylmalate isomerase, LEU1S, leuC, LeuCD, LeuD, MJ0499, More, SOI10, Superoxide-inducible protein 10
BRENDA pathways: leucine metabolism
KEGG pathways: Biosynthesis of secondary metabolites; Valine, leucine and isoleucine biosynthesis
MetaCyc pathways: 3-methylbutanol biosynthesis (engineered); L-leucine biosynthesis

Protein in Arabidopsis thaliana: IIL1 (Q94AR8), SSU2 (Q9ZW84), SSU3 (Q9LYT7), SSU1 (Q9ZW85) (IIL1 (Q94AR8): large subunit; IIL1 (Q94AR8), SSU2 (Q9ZW84): large subunit and small subunit 1; SSU3 (Q9LYT7): small subunit; SSU2 (Q9ZW84): small subunit; SSU1 (Q9ZW85): small subunit) [Knill 2009]; the Arabidopsis genome encodes one potential large subunit and three potential small subunits, encoded by AtleuC and AtleuD genes [He 2010]; studied in [Imhof 2014]
Natural substrates and products in Arabidopsis thaliana: (2S)-2-isopropylmalate -> (2R,3S)-3-isopropylmalate [Knill 2009]; (2R,3S)-3-isopropylmalate -> 2-isopropylmaleate + H2O [Imhof 2014]
Substrates and products in Arabidopsis thaliana: (2S)-2-isopropylmalate -> (2R,3S)-3-isopropylmalate (isomerization via a dehydration and a hydration step) [Knill 2009]; NMR and mass spectrometric compound determination and analysis, overview [Knill 2009]
Function in Arabidopsis thaliana: malfunction (for IPMI small subunit 1, no plants homozygous for the T-DNA allele can be obtained in either analyzed line (ipmi ssu1-1 or ipmi ssu1-2)) [Knill 2009]; malfunction (homozygous ipmi 3-1mutants can be established. In leaves and seeds of the ipmi ssu3-1 mutant few significant changes in amino acid content. Met levels are unchanged in ipmi ssu3-1 and S-methylmethionine can not be detected) [Knill 2009]; malfunction (homozygous ipmi ssu2-1 mutants can be established. Free amino acid content of the leaves and seeds of ipmi ssu2-1 plants is not substantially different from that of the wild-type. S-methylmethionine is not detectable in the ipmi ssu2-1 mutant. Profile of the methionine-derived glucosinolates in leaves of ipmi ssu2-1 does not show substantial variations from that of wild-type plants) [Knill 2009]; malfunction (in leaves, ipmi lsu1-2 plants exhibit the weakest chemical phenotype in comparison to wild-type: transport or storage form of Met is barely detectable. Many more changes between the ipmi lsu1-1 and 1-3 plants and wild-type: accumulation of S-methylmethionine in rosette leaves of both mutants which is accompanied by 2fold increased levels of Met. Average 2-isopropylmalate content of 0.42 and 0.02 mg/g dry weight in leaves of ipmi lsu1-3 and ipmi lsu1-1 mutants, respectively, while this metabolite is undetectable in the ipmi lsu1-2 plants. Relative levels of 2-(3'-methylsulfinyl)propylmalate are 10/1/14 in ipmi lsu1-1, 1-2 and 1-3 plants) [Knill 2009]; malfunction (isopropylmalate isomerase (IPMI) large subunit mutants reveal accumulation of intermediates of both Leu biosynthesis and Met chain elongation, and an altered composition of aliphatic glucosinolates demonstrating the function of this gene in both pathways In contrast, the small subunits appear to be specialized to either Leu biosynthesis, EC 4.2.1.133, or Met chain elongation, EC 4.2.1.170, metabolic profiling, overview. In large subunit single gene knockout mutant IPMI, the remaining IPMI LSU1 transcript is sufficient for some biosynthesis of Met-derived aliphatic glucosinolates and maintaining Leu levels comparable to wild-type plants) [Knill 2009]; metabolism (the enzyme is involved in the leucine biosynthesis. The formation of leucine requires a three-step chain elongation, including a condensation of a 2-oxo acid with acetyl-CoA, an isomerization and an oxidation-decarboxylation, catalyzed by isopropylmalate synthase (IPMS), isopropylmalate isomerase (IPMI, also called a dehydratase) and isopropylmalate dehydrogenase (IPMDH), respectively. Leu biosynthesis is then completed by a transamination step catalyzed by a branched-chain aminotransferase that could be also involved in the formation of the other branched-chain amino acids. The large IPMI subunit is involved in both Leu and glucosinolate metabolism, while the small subunits appear to be specific for each pathway) [Knill 2009]
Function in Arabidopsis thaliana: physiological function (an intact IPMI small subunit 1 gene seems to be crucial for the development of mature viable seeds) [Knill 2009]; physiological function (function of IPMI large subunit 1 in both the biosynthesis of Leu and in the Met chain elongation pathway of glucosinolate formation) [Knill 2009]; malfunction (lethal phenotype of the atleud3 mutant with a defect in female gametophyte development) [He 2010]; metabolism (isopropylmalate isomerase large subunit and small subunits form heterodimers to catalyze the isomerization of 2-isopropylmalate to 3-isopropylmalate in leucine biosynthesis in bacteria and archaea. Reverse genetics and metabolite profiling show that AtLeuD1 and AtLeuD2 function redundantly in aliphatic glucosinolate biosynthesis, but AtLeuD3 is not likely to be involved in this pathway) [He 2010]; physiological function (isopropylmalate isomerase large subunit and small subunits form heterodimers to catalyze the isomerization of 2-isopropylmalate to 3-isopropylmalate in leucine biosynthesis in bacteria and archaea. AtLeuD3 plays an essential role in leucine biosynthesis and female gametophyte development) [He 2010]; malfunction (knockdown plants contain chloroplasts with abnormal morphology and show a severe macroscopic phenotype with narrow, often undulated leaves with yellow pale green leaf blades except at the vascular bundles, which show normal green color) [Imhof 2014]; physiological function (the small subunit 1 of the Arabidopsis isopropylmalate isomerase is required for normal growth and development and the early stages of glucosinolate formation) [Imhof 2014]
Expression in Arabidopsis thaliana: down-regulated (in ipmi ssu2-1 plants, absence of mature mRNAs in homozygous plants and the knockout of these genes by T-DNAs) [Knill 2009]; down-regulated (in ipmi ssu3-1 plants, absence of mature mRNAs in homozygous plants and the knockout of these genes by T-DNAs) [Knill 2009]; down-regulated (in the ipmilsu1-2mutant mRNA levels are reduced to 65 and 50% of the wild-type standard in seedlings and rosette leaves, respectively, while IPMI large subunit 1 transcript levels are reduced to 40 and 27% of wild-type in these tissues of ipmi lsu1-1 plants. Strongest reduction in ipmi lsu1-3 seedlings (21% of wild-type), while the IPMI large subunit 1 mRNA level in ipmi lsu1-3 reaches about 29% of the wild-type level in leaves) [Knill 2009]
Localisation in Arabidopsis thaliana: chloroplast [Knill 2009]; chloroplast (presence of different heterodimeric IPMIs in chloroplasts with distinct substrate specificities for Leu or glucosinolate metabolism) [Knill 2009]; chloroplast (presence of different heterodimeric IPMIs in chloroplasts with distinct substrate specificities for Leu or glucosinolate metabolism. Import of the IPMI small subunit 2:GFP fusion protein into chloroplasts) [Knill 2009]; chloroplast stroma [He 2010]; analysis of subcellular localization of AtLeuC and AtLeuDs within Arabidopsis chloroplast compartments, overview [He 2010]
Source tissue in Arabidopsis thaliana: leaf [Knill 2009, He 2010, Imhof 2014]; rosette leaf [Knill 2009]; seed [Knill 2009]; seedling [Knill 2009]; flower (expression in all floral tissues including sepal, stamen, pistil as well as pollen grains, but it is only present at both ends of developing siliques) [He 2010]; semi-quantitative RT-PCR analysis of temporal and spatial expression of AtLeuC and AtLeuD genes, overview. The tissue-specifis expression analysis reveals that the patterns of small subunits AtLeuD1 and AtLeuD2 expression are similar, but distinct from that of AtLeuD3 [He 2010]; root [He 2010]
Variants in Arabidopsis thaliana: construction of AtLeuD1 T-DNA knockout mutant and AtLeuD -RNAi plants, i.e. specific AtLeuD2 -RNAi, AtLeuD -RNAi, atleud1 /AtLeuD2 -RNAi and atleud1 /AtLeuD -RNAi. Lethal phenotype of the atleud3 mutant [He 2010]
Subunits in Arabidopsis thaliana: heterodimer [Knill 2009]
Cloning in Arabidopsis thaliana: full length reading frame of IPMI small subunit 2 fused in frame to the 5' end of the gene encoding the green fluorescent protein in the vector psmGFP4. Construct transiently expressed in tobacco protoplasts and stably transformed into Arabidopsis plants [Knill 2009]; recombinant expression of GFP-tagged large and small subunit 1 in Arabidopsis thaliana leaves [Knill 2009]; expression of FLAG-tagged LeuC and of the three LeuD isoforms in transgenic Arabidosis thaliana plants, interaction analysis, overview [He 2010]
Names used in Arabidopsis thaliana: IPMI [Knill 2009, He 2010]; isopropylmalate dehydratase [Knill 2009]; isopropylmalate isomerase [Knill 2009, He 2010, Imhof 2014]; IPMI SSU1 (isopropylmalate isomerase small subunit1) [Imhof 2014]

Protein in Neurospora crassa: wild type and complementing Leu-2 mutants [Reichenbecher Jr 1978]; studied in [Gross 1963, Reichenbecher 1978]
Reaction and mechanism in Neurospora crassa: (2R,3S)-3-isopropylmalate = 2-isopropylmaleate + H2O (equilibrium concentration ratios) [Gross 1963]; (2R,3S)-3-isopropylmalate = 2-isopropylmaleate + H2O feedback regulation by leucine [Reichenbecher 1978]
Natural substrates and products in Neurospora crassa: 2-isopropylmaleate + H2O -> ? (second of three reactions of leucine biosynthesis) [Reichenbecher Jr 1978]
Substrates and products in Neurospora crassa: 2-isopropylmaleate + H2O -> 3-isopropylmalate [Gross 1963]; 3-isopropylmalate -> 2-isopropylmaleate + H2O [Gross 1963]; beta-carboxy-beta-hydroxyisocaproate -> ? [Gross 1963]; dimethylcitraconate -> ? [Gross 1963]
Metals and ions in Neurospora crassa: no requirement [Gross 1963]
Activators (+) in Neurospora crassa: no requirement [Gross 1963]
Inhibitors (-) in Neurospora crassa: beta-carboxy-beta-hydroxyisocaproate (synthetic, racemic mixture) [Gross 1963]; cysteine (55% inhibition at 20 mM, protected by substrate) [Gross 1963]; glutathione (protection by substrate) [Gross 1963]; mercaptoethanol (protection by substrate) [Gross 1963]; additional compounds tested, without effect [Gross 1963]; N-ethylmaleimide [Gross 1963]; sulfhydryl compounds (protection by substrate) [Gross 1963]
KM in Neurospora crassa: 0.078 mM for alpha-hydroxy-beta-carboxyisocaproate [Gross 1963]; 0.18 mM for dimethylcitraconate [Gross 1963]; 0.95 mM for beta-carboxy-beta-hydroxyisocaproate [Gross 1963]
Specific activity in Neurospora crassa: 54000 µmol/min/mg [Reichenbecher Jr 1978]; 6.2 µmol/min/mg [Gross 1963]
Subunits in Neurospora crassa: amino acid analysis, protein contains hinge regions that are very sensitive to proteolytic attack [Reichenbecher Jr 1978]; multimer (active as monomer, can aggregate to dimers or multimers in cell) [Reichenbecher Jr 1978]
Molecular weight in Neurospora crassa: complementation pair enzymes have higher molecular weights of 169000-185000 [Reichenbecher Jr 1978]; 88500 Da (sucrose density gradient centrifugation, gel filtration) [Reichenbecher Jr 1978]; 70000-90000 Da (sucrose density gradient centrifugation) [Gross 1963]
pH optimum in Neurospora crassa: 6 (enzyme assay at) [Reichenbecher Jr 1978]; 7 [Gross 1963]
pH range in Neurospora crassa: 6-8 (at pH 6.0, 20% of optimum activity, activity varies only about 20% between pH 7.0 and 8.0) [Gross 1963]
Temperature optimum in Neurospora crassa: 34 °C (enzyme assay at) [Reichenbecher Jr 1978]; 32 °C (enzyme assay at) [Gross 1963]
Thermal stability in Neurospora crassa: 45 °C (50% loss of activity after 2 min) [Gross 1963]
Stability in Neurospora crassa: 10% inactivation at 0°C in phosphate buffer at pH 7 or above [Gross 1963]; loss of activity after repeated freezing and thawing [Gross 1963]
Storage in Neurospora crassa: -20°C, sodium phosphate buffer, pH 7.2, 6 M urea, several days [Reichenbecher Jr 1978]

Protein in Saccharomyces cerevisiae: studied in [Bigelis 1976, Kohlhaw 1988]
Reaction and mechanism in Saccharomyces cerevisiae: (2R,3S)-3-isopropylmalate = 2-isopropylmaleate + H2O (mechanism, equilibrium in vitro favors reaction opposite the direction of leucine biosynthesis) [Bigelis 1976]; (2R,3S)-3-isopropylmalate = 2-isopropylmaleate + H2O (transcriptional feedback regulation by leucine) [Kohlhaw 1988]
Natural substrates and products in Saccharomyces cerevisiae: 2-isopropylmaleate + H2O -> ? (second of three reactions of leucine biosynthesis) [Bigelis 1976, Kohlhaw 1988]
Substrates and products in Saccharomyces cerevisiae: 2-isopropylmaleate + H2O -> 3-isopropylmalate [Bigelis 1976]; 3-isopropylmalate -> 2-isopropylmaleate + H2O [Bigelis 1976]; dimethylcitraconate -> ? [Bigelis 1976, Kohlhaw 1988]; citraconate -> ? [Kohlhaw 1988]
Inhibitors (-) in Saccharomyces cerevisiae: (NH4)2SO4 (recovery after restoration of lower ionic strength shows hysteresis effect) [Bigelis 1976]; 1,10-phenanthroline (16% inhibition at 0.1 mM) [Bigelis 1976]; 8-hydroxyquinolinesulfonate (16% inhibition at 0.1 mM) [Bigelis 1976]; K3PO4 [Bigelis 1976]; KCl [Bigelis 1976]; KCN (inactivation prevented by ammonium sulfate) [Bigelis 1976]; KF (most potent inhibitor) [Bigelis 1976]; inhibition at pH 4.5-5.0, reactivation at neutral pH [Bigelis 1976]; KCN (complete inactivation at 10 mM; inactivation prevented by ammonium sulfate) [Kohlhaw 1988]
KM in Saccharomyces cerevisiae: 0.0216 mM for dimethylcitraconate [Bigelis 1976]; 0.048 mM for dimethylcitraconate (crude enzyme preparation) [Kohlhaw 1988]; 0.083 mM for citraconate (crude enzyme preparation) [Kohlhaw 1988]
Specific activity in Saccharomyces cerevisiae: 6.18 µmol/min/mg [Kohlhaw 1988]
Localisation in Saccharomyces cerevisiae: cytosol [Kohlhaw 1988]
Subunits in Saccharomyces cerevisiae: monomer (1*90000, SDS-PAGE) [Bigelis 1976]
Molecular weight in Saccharomyces cerevisiae: 90000 Da (sucrose density gradient centrifugation, gel filtration) [Bigelis 1976, Kohlhaw 1988]
pH optimum in Saccharomyces cerevisiae: 6.8 [Bigelis 1976]; 7-9 [Bigelis 1976, Kohlhaw 1988]
Temperature optimum in Saccharomyces cerevisiae: 30 °C (enzyme assay at) [Kohlhaw 1988]
pH stability in Saccharomyces cerevisiae: 6 (unstable at pH 7.0 or above) [Bigelis 1976]
Thermal stability in Saccharomyces cerevisiae: very heat sensitive, high ionic strenght stabilizes enzyme against heat inactivation [Bigelis 1976]; 55 °C (half-life: 4.5 h, in stabilizing ammonium sulfate buffer) [Bigelis 1976]; 62 °C (half-life: 1 min, in stabilizing ammonium sulfate buffer) [Bigelis 1976]
Stability in Saccharomyces cerevisiae: stabilized by high concentrations of glycerol and ammonium sulfate which also inhibit activity, half-life with 50% glycerol, 2.07 M ammonium sulfate, and 30% glycerol plus 830 mM ammonium sulfate: 50 h, 57 h, and 90 h, respectively, instead of 2-3 h without, stabilization probably due to changes in intramolecular interactions [Bigelis 1976, Kohlhaw 1988]; half-life 2-3 h in potassium phosphate buffer, ph 6.8., 0-5°C, beta-isopropylmalate at 1 mM increases half-life to 15 h [Kohlhaw 1988]

Protein in Neurospora sp.: studied in [Gross 1970]
Reaction and mechanism in Neurospora sp.: (2R,3S)-3-isopropylmalate = 2-isopropylmaleate + H2O (stoichiometry of reaction, enzyme also hydrates 2-isopropylmaleate to 3-hydroxy-4-methyl-3-carboxypentanoate, interconversion between the 2 isomers) [Gross 1970]
Natural substrates and products in Neurospora sp.: 2-isopropylmaleate + H2O -> ? (high activities in leu-1 mutants which have accumulated great amounts of inducer) [Gross 1970]; 2-isopropylmaleate + H2O -> ? (second of three reactions of leucine biosynthesis) [Gross 1970]
Substrates and products in Neurospora sp.: 2-isopropylmaleate + H2O -> 3-isopropylmalate [Gross 1970]; 3-isopropylmalate -> 2-isopropylmaleate + H2O [Gross 1970]; citrate, aconitate, isocitrate are not substrates [Gross 1970]
Metals and ions in Neurospora sp.: no requirement [Gross 1970]
Activators (+) in Neurospora sp.: no requirement [Gross 1970]
Inhibitors (-) in Neurospora sp.: Cu2+ (complete inhibition at 10 mM) [Gross 1970]; cysteine (complete inhibition at 0.004-0.02 mM) [Gross 1970]; dimethylmesaconate [Gross 1970]; Hg2+ (complete inhibition at 10 mM) [Gross 1970]; isopropylmalate [Gross 1970]; N-ethylmaleimide (65% inhibition after preincubation in 1 mM) [Gross 1970]
KM in Neurospora sp.: Ks for standard substrates [Gross 1970]
Specific activity in Neurospora sp.: 12.3 µmol/min/mg [Gross 1970]
Subunits in Neurospora sp.: tetramer (trimer or tetramer of 2 different polypeptide subunits) [Gross 1970]; trimer (trimer or tetramer of 2 different polypeptide subunits) [Gross 1970]
Molecular weight in Neurospora sp.: 90000 Da (sucrose density gradient centrifugation, gel filtration) [Gross 1970]
pH optimum in Neurospora sp.: 7-8 [Gross 1970]
pH range in Neurospora sp.: 6-8 (at pH 6.0, 20% of optimum activity, activity varies only about 20% between pH 7.0 and 8.0) [Gross 1970]
pH stability in Neurospora sp.: 6-6.5 (unstable at pH 7.0) [Gross 1970]
Thermal stability in Neurospora sp.: 45 °C (95% loss of activity after 10 min) [Gross 1970]
Stability in Neurospora sp.: loss of activity after repeated freezing and thawing [Gross 1970]; substrate stabilizes [Gross 1970]; unstable in phosphate buffer at pH 7.0, 10% loss of activity per h at 0°C [Gross 1970]

Protein in Mycobacterium tuberculosis: studied in [Karuppasamy 2009]; leuD (P9WK95), leuC (P9WQF5) (leuD (P9WK95): small subunit LeuD; leuC (P9WQF5): large subunit LeuC) [Manikandan 2011]
Natural substrates and products in Mycobacterium tuberculosis: (2S)-2-isopropylmalate + H2O -> (2R,3S)-3-isopropylmalate [Manikandan 2011]
Substrates and products in Mycobacterium tuberculosis: the functional LeuCD complex catalyzes the stereospecific conversion reaction of alpha-isopropylmalate to beta-isopropylmalate, the active site is only completely formed after LeuC and LeuD have assembled [Manikandan 2011]; the functional LeuCD complex catalyzes the stereospecific conversion reaction of alpha-isopropylmaleate to beta-isopropylmalate, the active site is only completely formed after LeuC and LeuD have assembled. The LeuD residues 30-37 form the substrate discriminating loop, and LeuD residues 70-74 the substrate binding loop [Manikandan 2011]
Variants in Mycobacterium tuberculosis: construction of three C-terminally truncated variants of small subunit LeuD [Manikandan 2011]
Subunits in Mycobacterium tuberculosis: monomer (variants LeuD-1-156 and LeuD-1-168, gel-filtration) [Karuppasamy 2009]; heterodimer (IPMI exists as a functional LeuCD complex of two subunits: the large LeuC and the small LeuD subunit, structure determination and modeling, overview) [Manikandan 2011]; heterodimer (IPMI exists as a functional LeuCD complex of two subunits: the large LeuC and the small LeuD subunit, structure determination and modeling, overview. Presence of two LeuD subfamilies, structure modeling, overview) [Manikandan 2011]; structure and oligomeric state of Mtb-LeuD in the crystal structure, overview [Manikandan 2011]
pH optimum in Mycobacterium tuberculosis: 7.5 (assay at) [Manikandan 2011]
pH range in Mycobacterium tuberculosis: 4-9.5 [Manikandan 2011]
Temperature range in Mycobacterium tuberculosis: 15-95 °C [Manikandan 2011]
Crystal structure in Mycobacterium tuberculosis: variants LeuD-1-156 and LeuD-1-168, by sitting-drop vapour-diffusion method, crystals of LeuD-1-156 belong to the hexagonal system (space group P6122 or P6522) with up to four subunits in the asymmetric unit, whereas the crystals of LeuD-1-168 belong to the monoclinic system (space group P21) with two subunits in the asymmetric unit. Both crystals diffract to beyond 2.0 A resolution [Karuppasamy 2009]; small subunit LeuD variants, X-ray diffraction structure determination and analysis at resolutions of 2.0 A for LeuD_1-156, 1.2 A for LeuD_1-168, and 2.5 A for LeuD_1-186, respectively [Manikandan 2011]
Cloning in Mycobacterium tuberculosis: variants LeuD-1-156 and LeuD-1-168, ligated into the pETM-11 expression vector, expressed in Escherichia coli BL21(DE3) RP [Karuppasamy 2009]; expression of His6-tagged LeuD in Escherichia coli strain BL21(DE3) [Manikandan 2011]
Purification in Mycobacterium tuberculosis: variants LeuD-1-156 and LeuD-1-168, by centrifugation, on Ni-NTA column and by gel filtration, more than 95% pure [Karuppasamy 2009]
Names used in Mycobacterium tuberculosis: isopropylmalate isomerase [Karuppasamy 2009, Manikandan 2011]; IPMI [Manikandan 2011]; LeuCD [Manikandan 2011]; the enzyme belongs to the aconitase superfamily [Manikandan 2011]

Protein in Methanocaldococcus jannaschii: leuC (P81291) (large subunit of 3-isopropylmalate dehydratase) [Lee 2014]; leuD (Q58673) [Lee 2012]
Natural substrates and products in Methanocaldococcus jannaschii: (2R,3S)-3-isopropylmalate -> 2-isopropylmaleate + H2O [Lee 2012]
Metals and ions in Methanocaldococcus jannaschii: Iron-sulfur cluster (the structure of the protein has unbound Fe-S clusters and contains a fourth cysteine in the active site) [Lee 2014]
Subunits in Methanocaldococcus jannaschii: x * 46000 + x * 18000, SDS-PAGE [Lee 2012]
Molecular weight in Methanocaldococcus jannaschii: 18000 Da (x * 46000 + x * 18000, SDS-PAGE) [Lee 2012]; 46000 Da (x * 46000 + x * 18000, SDS-PAGE) [Lee 2012]
Crystal structure in Methanocaldococcus jannaschii: sitting-drop vapour-diffusion methodand hanging-drop vapour diffusion at 20°C, structures of oxidized and reduced forms of the large subunit of isopropylmalate isomerase (ox-MJ0499 and red-MJ0499, respectively) are reported at 1.8 and 2.7 A resolution, respectively. Significant large conformational changes are observed in the active site of red-MJ0499 when compared with ox-MJ0499 [Lee 2014]; sitting drop vapor diffusion method, using 25% (w/v) polyethylene glycol monomethyl ether 2000 and 0.1 MTris-HCl (pH 7.9) [Lee 2012]
Cloning in Methanocaldococcus jannaschii: expression in Escherichia coli BL21(DE3) Star cells [Lee 2014]; expressed in Escherichia coli BL21(DE3) cells [Lee 2012]
Purification in Methanocaldococcus jannaschii: nickel-affinity column chromatography and Superdex 200 gel filtration [Lee 2012]
Names used in Methanocaldococcus jannaschii: isopropylmalate isomerase [Lee 2014, Lee 2012]; leuC [Lee 2014]; MJ0499 (gene name, large subunit of 3-isopropylmalate dehydratase) [Lee 2014]; 3-isopropylmalate isomerase [Lee 2012]; IPM isomerase [Lee 2012]; leuC (large subunit) [Lee 2012]; LeuD (small subunit) [Lee 2012]

Protein in Candida maltosa: studied in [Bode 1991]
Substrates and products in Candida maltosa: alpha-hydroxy-beta-carboxyisocaproate -> ? [Bode 1991]; beta-carboxy-beta-hydroxyisocaproate -> ? [Bode 1991]; citraconate -> ? [Bode 1991]
Metals and ions in Candida maltosa: no requirement [Bode 1991]
Inhibitors (-) in Candida maltosa: Cd2+ (complete inhibition at 1 mM) [Bode 1991]; Co2+ (3% inhibition at 1 mM) [Bode 1991]; Cu2+ (complete inhibition at 1 mM) [Bode 1991]; Fe2+ (13% inhibition at 1 mM) [Bode 1991]; Hg2+ (complete inhibition at 1 mM) [Bode 1991]; Mg2+ (26% inhibition at 1 mM) [Bode 1991]; Mn2+ (45% inhibition at 1 mM) [Bode 1991]; Zn2+ (complete inhibition at 1 mM) [Bode 1991]
KM in Candida maltosa: 0.75 mM for beta-carboxy-beta-hydroxyisocaproate [Bode 1991]; 1.79 mM for citraconate (crude enzyme preparation) [Bode 1991]; 4.57 mM for alpha-hydroxy-beta-carboxyisocaproate [Bode 1991]
Specific activity in Candida maltosa: enzyme activity with citraconate 4.8-fold and 7.4-fold higher than with standard substrates [Bode 1991]
pH optimum in Candida maltosa: 8.5 (enzyme assay at) [Bode 1991]

Protein in Salmonella sp.: studied in [Gross 1970]
Natural substrates and products in Salmonella sp.: 2-isopropylmaleate + H2O -> ? (second of three reactions of leucine biosynthesis) [Gross 1970]
Substrates and products in Salmonella sp.: 2-isopropylmaleate + H2O -> 3-isopropylmalate [Gross 1970]; 3-isopropylmalate -> 2-isopropylmaleate + H2O [Gross 1970]; citrate, aconitate, isocitrate are not substrates [Gross 1970]
Metals and ions in Salmonella sp.: no requirement [Gross 1970]
Activators (+) in Salmonella sp.: no requirement [Gross 1970]
Inhibitors (-) in Salmonella sp.: isopropylmalate [Gross 1970]; N-ethylmaleimide [Gross 1970]
Molecular weight in Salmonella sp.: 90000 Da (sucrose density gradient centrifugation, gel filtration) [Gross 1970]
pH range in Salmonella sp.: 6-8 (at pH 6.0, 20% of optimum activity, activity varies only about 20% between pH 7.0 and 8.0) [Gross 1970]
Thermal stability in Salmonella sp.: 45 °C (95% loss of activity after 10 min) [Gross 1970]
Stability in Salmonella sp.: loss of activity after repeated freezing and thawing [Gross 1970]; substrate stabilizes [Gross 1970]; unstable in phosphate buffer at pH 7.0, 10% loss of activity per h at 0°C [Gross 1970]

Protein in Salmonella enterica subsp. enterica serovar Typhimurium: wild type and Leu- -mutants [Gross 1963]
Substrates and products in Salmonella enterica subsp. enterica serovar Typhimurium: 2-isopropylmaleate + H2O -> 3-isopropylmalate [Gross 1963]; 3-isopropylmalate -> 2-isopropylmaleate + H2O [Gross 1963]
Metals and ions in Salmonella enterica subsp. enterica serovar Typhimurium: no requirement [Gross 1963]
Activators (+) in Salmonella enterica subsp. enterica serovar Typhimurium: no requirement [Gross 1963]
Inhibitors (-) in Salmonella enterica subsp. enterica serovar Typhimurium: beta-carboxy-beta-hydroxyisocaproate (synthetic, racemic mixture) [Gross 1963]; cysteine [Gross 1963]; glutathione (protection by substrate) [Gross 1963]; mercaptoethanol (protection by substrate) [Gross 1963]; additional compounds tested, without effect [Gross 1963]; N-ethylmaleimide [Gross 1963]; sulfhydryl compounds (protection by substrate) [Gross 1963]
pH optimum in Salmonella enterica subsp. enterica serovar Typhimurium: 7 [Gross 1963]
pH range in Salmonella enterica subsp. enterica serovar Typhimurium: 6-8 (at pH 6.0, 20% of optimum activity, activity varies only about 20% between pH 7.0 and 8.0) [Gross 1963]
Temperature optimum in Salmonella enterica subsp. enterica serovar Typhimurium: 32 °C (enzyme assay at) [Gross 1963]

Protein in Mycobacterium tuberculosis H37Rv: studied in [Karuppasamy 2009]; leuD (P9WK95), leuC (P9WQF5) (leuD (P9WK95): small subunit LeuD; leuC (P9WQF5): large subunit LeuC) [Manikandan 2011]
Natural substrates and products in Mycobacterium tuberculosis H37Rv: (2S)-2-isopropylmalate + H2O -> (2R,3S)-3-isopropylmalate [Manikandan 2011]
Substrates and products in Mycobacterium tuberculosis H37Rv: the functional LeuCD complex catalyzes the stereospecific conversion reaction of alpha-isopropylmaleate to beta-isopropylmalate, the active site is only completely formed after LeuC and LeuD have assembled. The LeuD residues 30-37 form the substrate discriminating loop, and LeuD residues 70-74 the substrate binding loop [Manikandan 2011]; the functional LeuCD complex catalyzes the stereospecific conversion reaction of alpha-isopropylmalate to beta-isopropylmalate, the active site is only completely formed after LeuC and LeuD have assembled [Manikandan 2011]

Protein in Arabidopsis thaliana Col-0: IIL1 (Q94AR8), SSU2 (Q9ZW84) (large subunit and small subunit 1) [Knill 2009]
Natural substrates and products in Arabidopsis thaliana Col-0: (2S)-2-isopropylmalate -> (2R,3S)-3-isopropylmalate [Knill 2009]
Substrates and products in Arabidopsis thaliana Col-0: (2S)-2-isopropylmalate -> (2R,3S)-3-isopropylmalate (isomerization via a dehydration and a hydration step) [Knill 2009]; NMR and mass spectrometric compound determination and analysis, overview [Knill 2009]

Protein in Gonium pectorale: studied in [Hamaji 2008]
Names used in Gonium pectorale: 3-isopropylmalate dehydratase [Hamaji 2008]; LEU1S [Hamaji 2008]

References:
[Gross 1970] Gross, S.R. Isopropylmalate isomerase (Neurospora) (1970), Methods Enzymol., 17A, 786-790.
[Bigelis 1976] Bigelis, R.; Umbarger, H.E. Yeast alpha-isopropylmalate isomerase. Factors affecting enzyme stability and enzyme activity (1976), J. Biol. Chem., 251, 3545-3552.
[Reichenbecher Jr 1978] Reichenbecher Jr, V.E.; Gross, S.R. Structural features of normal and complemented forms of the Neurospora isopropylmalate isomerase (1978), J. Bacteriol., 133, 802-810.
[Gross 1963] Gross, S.R.; Umbarger, H.E. The biosynthesis of leucine: II. The enzymic isomerization of beta-carboxy-beta-hydroxyisocaproate and alpha-hydroxy-beta-carboxyisocaproate (1963), Biochemistry, 2, 1046-1052.
[Reichenbecher 1978] Reichenbecher, V.E.; Fischer, M.; Gross, S.R. Regulation of isopropylmalate synthesis in Neurospora crassa (1978), J. Bacteriol., 133, 794-801.
[Kohlhaw 1988] Kohlhaw, G.B. Isopropylmalate dehydratase from yeast (1988), Methods Enzymol., 166, 423-429.
[Bode 1991] Bode, R.; Birnbaum, D. Some properties of the leucine-biosynthesizing enzymes from Candida maltosa (1991), J. Basic Microbiol., 31, 21-26.
[Hamaji 2008] Hamaji, T.; Ferris, P.J.; Coleman, A.W.; Waffenschmidt, S.; Takahashi, F.; Nishii, I.; Nozaki, H. Identification of the minus-dominance gene ortholog in the mating-type locus of Gonium pectorale (2008), Genetics, 178, 283-294.
[Karuppasamy 2009] Karuppasamy, M.; Geerlof, A.; Schuldt, L.; Mueller-Dieckmann, C.; Weiss, M.S. Cloning, expression, purification, crystallization and preliminary X-ray diffraction analysis of the small subunit of isopropylmalate isomerase (Rv2987c) from Mycobacterium tuberculosis (2009), Acta Crystallogr. Sect. F, 65, 136-139.
[Knill 2009] Knill, T.; Reichelt, M.; Paetz, C.; Gershenzon, J.; Binder, S. Arabidopsis thaliana encodes a bacterial-type heterodimeric isopropylmalate isomerase involved in both Leu biosynthesis and the Met chain elongation pathway of glucosinolate formation (2009), Plant Mol. Biol., 71, 227-239.
[He 2010] He, Y.; Chen, B.; Pang, Q.; Strul, J.M.; Chen, S. Functional specification of Arabidopsis isopropylmalate isomerases in glucosinolate and leucine biosynthesis (2010), Plant Cell Physiol., 51, 1480-1487.
[Manikandan 2011] Manikandan, K.; Geerlof, A.; Zozulya, A.V.; Svergun, D.I.; Weiss, M.S. Structural studies on the enzyme complex isopropylmalate isomerase (LeuCD) from Mycobacterium tuberculosis (2011), Proteins, 79, 35-49.
[Lee 2014] Lee, E.H.; Lee, K.; Hwang, K.Y. Structural characterization and comparison of the large subunits of IPM isomerase and homoaconitase from Methanococcus jannaschii (2014), Acta Crystallogr. Sect. D, 70, 922-931.
[Lee 2012] Lee, E.H.; Cho, Y.W.; Hwang, K.Y. Crystal structure of LeuD from Methanococcus jannaschii (2012), Biochem. Biophys. Res. Commun., 419, 160-164.
[Imhof 2014] Imhof, J.; Huber, F.; Reichelt, M.; Gershenzon, J.; Wiegreffe, C.; Laechler, K.; Binder, S. The small subunit 1 of the Arabidopsis isopropylmalate isomerase is required for normal growth and development and the early stages of glucosinolate formation (2014), PLoS ONE, 9, e91071.